Organism: Homo sapiens
Source: TRRUST v2
Content: regulatory links found by sentence-based text mining and checked by hand

Repressed targets (1):
- ATP2A2 (ATPase sarcoplasmic/endoplasmic reticulum Ca2+ transporting 2): PMID 18971376

Transcription factor: HAX1 (HCLS1 associated protein X-1)
